GMP biosynthesis in Escherichia coli (strain SE11)

Class: Purine metabolism

Sub-pathway: GMP from XMP (L-Gln route)
Step 1 of 1: GMP synthase [glutamine-hydrolyzing], gene guaA (ECSE_2793), UniProt B6I579, EC 6.3.5.2
  XMP + L-glutamine + ATP + H2O = GMP + L-glutamate + AMP + diphosphate + 2 H(+) [RHEA:11680]
  Evidence for the pathway: by sequence model
